# GntR family transcriptional regulator / MocR family aminotransferase
KEGG ortholog K00375

[Functional classification]
* KEGG Orthology (KO) > Brite Hierarchies > Protein families: genetic information processing > Transcription factors
* Transcription factors > Prokaryotic type > Helix-turn-helix > GntR family

[Genes in model organisms]
* Bacillus subtilis subsp. subtilis 168: gabR, ydeL, yhdI
* Pseudomonas aeruginosa PAO1: PA0268, PA4165, PA5431

[Cross-references]
* COG: COG1167

[References]
* McHardy AC et al. Genome-based analysis of biosynthetic aminotransferase genes of Corynebacterium glutamicum. J Biotechnol 104:229-40 (2003) doi:10.1016/s0168-1656(03)00161-5
